MNXR111059: N-methylanthranilate:CoA ligase (AMP-forming)

Reaction: diphosphate + N-methylanthraniloyl-CoA + AMP = N-methylanthranilate + ATP + CoA
Mass and charge balanced.
Compounds:
- diphosphate (MNXM11; chebi:33019), HO7P2, charge -3, SMILES [H]OP(=O)([O-])OP(=O)([O-])[O-]
- N-methylanthraniloyl-CoA (MNXM3070; chebi:58630), C29H39N8O17P3S, charge -4, SMILES CNC1=C(C(=O)SCCNC(=O)CCNC(=O)[C@H](O)C(C)(C)COP(=O)([O-])OP(=O)([O-])OC[C@H]2O[C@@H](N3C=NC4=C3N=CN=C4N)[C@H](O)[C@@H]2OP(=O)([O-])[O-])C=CC=C1
- AMP (MNXM728294; chebi:456215), C10H12N5O7P, charge -2, SMILES NC1=NC=NC2=C1N=CN2[C@@H]1O[C@H](COP(=O)([O-])[O-])[C@@H](O)[C@H]1O
- N-methylanthranilate (MNXM3318; chebi:36557), C8H8NO2, charge -1, SMILES CNC1=CC=CC=C1C(=O)[O-]
- ATP (MNXM3; chebi:30616), C10H12N5O13P3, charge -4, SMILES NC1=NC=NC2=C1N=CN2[C@@H]1O[C@H](COP(=O)([O-])OP(=O)([O-])OP(=O)([O-])[O-])[C@@H](O)[C@H]1O
- CoA (MNXM727276; chebi:57287), C21H32N7O16P3S, charge -4, SMILES CC(C)(COP(=O)([O-])OP(=O)([O-])OC[C@H]1O[C@@H](N2C=NC3=C2N=CN=C3N)[C@H](O)[C@@H]1OP(=O)([O-])[O-])[C@@H](O)C(=O)NCCC(=O)NCCS
EC numbers: 6.2.1; 6.2.1.-; 6.2.1.32 (anthranilate--CoA ligase)

The same reaction in each source database:
- KEGG R07416 (N-methylanthranilate:CoA ligase (AMP-forming)): ATP + N-Methylanthranilate + CoA <=> AMP + Diphosphate + N-Methylanthraniloyl-CoA
- MetaCyc RXN-9504: N-methylanthranilate + ATP + coenzyme A => N-methylanthraniloyl-CoA + AMP + diphosphate
- ModelSEED rxn05125 (N-Methylanthranilate:CoA ligase (AMP-forming); R07416): ATP + CoA + N-Methylanthranilate = PPi + AMP + H+ + N-Methylanthraniloyl-CoA
